5-(dihydroxymethyl)furan-2-carbaldehyde (cpd32387) in ModelSEED biochemistry

formula C6H6O4, charge 0, mass 142.111; SMILES O=Cc1ccc(C(O)O)o1; InChIKey FJQLSMXKPJRYLC-UHFFFAOYSA-N

Synonyms: 2-(dihydroxymethyl)-5-formylfuran; 5-(dihydroxymethyl)-2-furaldehyde; 5-(dihydroxymethyl)-2-furancarbaldehyde; 5-(dihydroxymethyl)-2-furancarboxaldehyde

MetaCyc CPD-17102; ChEBI 83386

Consumed in:
- 5-(dihydroxymethyl)furan-2-carbaldehyde => H2O + 2,5-diformylfuran (rxn45844)
- O2 + 5-(dihydroxymethyl)furan-2-carbaldehyde => H2O2 + H+ + 5-formyl-2-furoate (rxn47191)